Kinetic measurements of one enzymatic reaction
Streptococcus pyogenes: streptopain (EC 3.4.22.10), speB (P0C0J0). Source: Substrate specificity of the streptococcal cysteine protease (PMID 11553627).
  - forward direction
  values for wildtype, pH 7.0: kcat/Km(2-Aminobenzoyl-TAEIKQPV-3-nitrotyrosine) 9600 M^-1 s^-1

Reaction: 2-Aminobenzoyl-TAEIKQPV-3-nitrotyrosine + H2O <-> 2-Aminobenzoyl-TAEIK + QPV-3-nitrotyrosine (SABIO-RK)